Automatic matches of the figure's words to Homo sapiens gene names (unchecked): SMAD5, SMAD1, SMAD4

Caption: The bone morphogenetic protein (BMP) pathway and potential strategies for therapeutic modulation. (1) Activation of the BMP pathway occurs via interaction between dimeric BMP ligands and complexes of type I (e.g., ALK-2 and ALK-3) and type II receptors (BMPRII, ActRII, or ActRIIB). This step may be inhibited by delivery of extracellular ligand traps such as naturally occurring antagonists, receptor decoys, or neutralizing antibodies. Alternatively, BMP ligand availability may be enhanced through delivery of exogenous ligands or inhibiting endogenous extracellular BMP antagonists by neutralizing antibodies or small molecules. (2) Ligand binding leads to activation of the type I receptors by type II receptors and subsequent phosphorylation of the receptor-activated Smads 1, 5, and 8 (R-Smads) along with other pathways including extracellular signal-regulated kinase (Erk) and p38 mitogen-activated protein kinase (MAPK), and PI3K-Akt. The kinase activities of the type I receptors may be blocked by small molecule inhibitors such as LDN-193189. The BMP pathway inhibitors FKBP12 and casein kinase 2 endogenously limit the activities of the type I receptors and may be inactivated by delivery of FK506 and CK2.3, respectively, to increase BMP signal transduction. (3) R-Smads may perform Smad4-independent activities such as regulating microRNA processing or associate with Smad4 or other transcription factors to control gene regulatory networks. Persistence of BMP signaling may be modulated by regulating the Smurf1-mediated ubiquitylation of Smad effector proteins by disrupting Smurf1 interaction with R-Smads by small molecule inhibitors or by increasing Smurf1 protein levels. (4) R-Smad-dependent and R-Smad-independent events are integrated in a context-dependent manner to control cellular activity.
Paper: Bone Morphogenetic Protein–Based Therapeutic Approaches. Jonathan W. Lowery, et al. Cold Spring Harb Perspect Biol. 2018 Apr;10(4):a022327. PMC5880173, F1
Pathway figure: Bone morphogenetic protein (BMP) pathway and potential strategies for therapeutic modulation
